Pathway figure: Diagram showing LMP1 signaling transduction to IRF4 activation
Paper: LMP1 signaling pathway activates IRF4 in latent EBV infection and a positive circuit between PI3K and Src is required. L Wang, et al. Oncogene. ;36(16):2265-2274. PMC5685659, Figure 7
Text mining of the figure suggests these Homo sapiens genes: IRF4, PDK1, CFLAR

Caption: A diagram showing LMP1 signaling transduction to IRF4 activation. LMP1 is known to induce IRF4 expression via NFκB. In our current study, we show that LMP1 recruits Src through P85 that is a subunit of the PI3K kinase complex, and that these two kinases constitutes a positive regulatory circuits, leading to Akt and IRF4 activation. Activated IRF4, in cooperation with a co-factor, regulates expression of its targets, such as IFI27, IFI44, CFLAR and BIC/miR-155.
